ACT-toxin biosynthetic gene cluster (FunBGCs FBGC00303)

Organism: Alternaria alternata Z7
Core enzymes: HR-PKS, HR-PKS, NRPS

Genes, in cluster order
- AFT10-1 (AALT_g12032; OWY53666.1): acyl-CoA dehydrogenase AFT10-1
- ACTT2 (AALT_g12031; OWY53665.1): trans-acting enoylreductase ACTT2
- AALT_g11736 (OWY54908.1): FAD-dependent monooxygenase AALT_g11736
- AALT_g11737 (OWY54909.1): short-chain dehydrogenase/reductase AALT_g11737
- ACTTS1 (AALT_g11738; OWY54910.1): terminal condensation domain-like protein ACTTS1
- AALT_g11739 (OWY54911.1): thioesterase AALT_g11739
- AFT1-1 (AALT_g11740; OWY54912.1): CoA ligase AFT1-1
- AALT_g11741 (OWY54913.1): HMG-CoA synthase AALT_g11741
- AALT_g11742 (OWY54914.1): hypothetical protein AALT_g11742
- ACTT2 (AALT_g11743; OWY54915.1): hydrolase ACTT2
- AALT_g11744 (OWY54916.1): hypothetical protein AALT_g11744
- AALT_g11745 (OWY54917.1): hypothetical protein AALT_g11745
- AALT_g11746 (OWY54918.1): transposase AALT_g11746
- AALT_g11747 (OWY54919.1): hypothetical protein AALT_g11747
- AALT_g11748 (OWY54920.1): metalloprotease AALT_g11748
- ACTTS4 (AALT_g11749; OWY54921.1): nonribosomal peptide synthetase ACTTS4
- ACTTS3 (AALT_g11750; OWY54922.1): polyketide synthase ACTTS3
- ACTT5 (AALT_g11751; OWY54923.1): CoA ligase ACTT5
- AALT_g11752 (OWY54924.1): hypothetical protein AALT_g11752
- AALT_g11753 (OWY54925.1): hypothetical protein AALT_g11753
- ACTTR (AALT_g11754; OWY54926.1): transcription factor ACTTR
- ACTT3 (AALT_g11755; OWY54927.1): HMG-CoA hydrolase ACTT3
- AALT_g11756 (OWY54928.1): transcription factor AALT_g11756
- AFT16-1 (AALT_g11757; OWY54929.1): polyketide synthase AFT16-1
- AFT11-1 (AALT_g11758; OWY54930.1): truncated cytochrome P450 monooxygenase AFT11-1

References: PMID 27582273, doi:10.1038/srep32437